MNXR102917: Phospholipid: diacylglycerol acyltransferase (18:1(9Z))

Reaction: 1,2-Diacyl-sn-glycerol (1-hexadecanoyl,2-(9Z)-octadecenoyl, 16:0/18:1(9Z)) + 1-(11Z)-octadecenoyl,2-(9Z)-octadecenoyl-sn-glycerol 3-phosphate = Triacylglycerol (16:0/18:1(9Z)/18:1(9Z)) + 1-(11E-octadecenoyl)-sn-glycero-3-phosphate
Not balanced or not checked.
Compounds:
- 1,2-Diacyl-sn-glycerol (1-hexadecanoyl,2-(9Z)-octadecenoyl, 16:0/18:1(9Z)) (MNXM145574; biggM:12dgr1601819Z)
- 1-(11Z)-octadecenoyl,2-(9Z)-octadecenoyl-sn-glycerol 3-phosphate (MNXM145677; biggM:pa18111Z1819Z)
- Triacylglycerol (16:0/18:1(9Z)/18:1(9Z)) (MNXM728555; biggM:tag1601819Z1819Z)
- 1-(11E-octadecenoyl)-sn-glycero-3-phosphate (MNXM732145; slm:000020617), C21H39O7P, charge -2, SMILES CCCCCC/C=C/CCCCCCCCCC(=O)OC[C@@H](O)COP(=O)([O-])[O-]

The same reaction in each source database:
- BiGG PLDAGAT1601819Z1819Z3 (Phospholipid: diacylglycerol acyltransferase (18:1(9Z))): 1-octadec-11-enoyl-sn-glycerol 3-phosphate + Triacylglycerol (16:0/18:1(9Z)/18:1(9Z)) = 1,2-Diacyl-sn-glycerol (1-hexadecanoyl,2-(9Z)-octadecenoyl, 16:0/18:1(9Z)) + 1-(11Z)-octadecenoyl,2-(9Z)-octadecenoyl-sn-glycerol 3-phosphate
